A human signalling or metabolic network element (an asterisk marks a variant)

Definition:
TLR4 -> TICAM2 -> TICAM1 -> TRAF3 -> (IKBKE+TBK1) -> (IRF3,IRF7) => IFNB1

Steps:
(1) TLR4 activates TICAM2.
(2) TICAM2 activates TICAM1.
(3) TICAM1 activates TRAF3.
(4) TRAF3 activates (IKBKE+TBK1).
(5) (IKBKE+TBK1) activates (IRF3,IRF7).
(6) (IRF3,IRF7) induces expression of IFNB1.

Genes:
- TLR4; toll like receptor 4 (GeneID 7099)
- TICAM2; toll like receptor adaptor molecule 2 (GeneID 353376)
- TICAM1; toll like receptor adaptor molecule 1 (GeneID 148022)
- TRAF3; TNF receptor associated factor 3 (GeneID 7187)
- IKBKE; inhibitor of nuclear factor kappa B kinase subunit epsilon (GeneID 9641)
- TBK1; TANK binding kinase 1 (GeneID 29110)
- IRF3; interferon regulatory factor 3 (GeneID 3661)
- IRF7; interferon regulatory factor 7 (GeneID 3665)
- IFNB1; interferon beta 1 (GeneID 3456)

Name of this network: TLR4-IRF3/7 signaling pathway
KEGG network element N00553, Homo sapiens
Type: Reference

Network maps:
- TLR signaling (nt06517)
- Hepatocellular carcinoma (nt06263)
- Hepatitis B virus (HBV) (nt06162)

Pathways:
- Toll-like receptor signaling pathway (hsa04620)

References:
- Kawai T and Akira S. TLR signaling. Semin Immunol 19:24-32 (2007) doi:10.1016/j.smim.2006.12.004
- O'Neill LA and Bowie AG. The family of five: TIR-domain-containing adaptors in Toll-like receptor signalling. Nat Rev Immunol 7:353-64 (2007) doi:10.1038/nri2079
- Uematsu S and Akira S. Toll-like receptors and Type I interferons. J Biol Chem 282:15319-23 (2007) doi:10.1074/jbc.R700009200
